MNXR160912: Phospholipase A2 (18:1(9Z)/18:3(6Z,9Z,12Z)) (phosphatidylcholine)

Reaction: 1-18:1(9Z)-2-lysophosphatidylcholine + (6Z,9Z,12Z)-octadecatrienoate = Phosphatidylcholine(18:1(9Z)/18:3(6Z,9Z,12Z)) + H2O
Not balanced or not checked.
Compounds:
- 1-18:1(9Z)-2-lysophosphatidylcholine (MNXM1091652; biggM:1agpc181)
- (6Z,9Z,12Z)-octadecatrienoate (MNXM3995; chebi:32391), C18H29O2, charge -1, SMILES CCCCC/C=C\C/C=C\C/C=C\CCCCC(=O)[O-]
- Phosphatidylcholine(18:1(9Z)/18:3(6Z,9Z,12Z)) (MNXM1093768; biggM:pc1819Z183n6)
- H2O (WATER; mnx:WATER), H2O, charge 0, SMILES [H]O[H]

The same reaction in each source database:
- BiGG PLA2PC_OLE_GLNA_c (Phospholipase A2 (18:1(9Z)/18:3(6Z,9Z,12Z)) (phosphatidylcholine)): H+ + Gamma-linolenic acid + 1-18:1(9Z)-2-lysophosphatidylcholine = H2O H2O + Phosphatidylcholine(18:1(9Z)/18:3(6Z,9Z,12Z))
